methidathion
Bos taurus, Comparative Toxicogenomics Database, MeSH C005828

Effects on cell and tissue processes:
- methidathion results in decreased cholinesterase activity, in Blood (PMID 94259)
